# aliphatic amidase (amiE, PA3366)

Organism: Pseudomonas aeruginosa PAO1
Location: Cytoplasmic
General function: cellular catabolic process, nitrogen compound metabolic process, carbon utilization, cellular amide catabolic process
Specific function: hydrolase activity, acting on carbon-nitrogen (but not peptide) bonds, amidase activity

## Reactions
Monocarboxylic-Acid-Amides + Water => Monocarboxylates + Ammonium

## Gene Ontology
Function: hydrolase activity, acting on carbon-nitrogen (but not peptide) bonds; amidase activity
Process: cellular catabolic process; nitrogen compound metabolic process; carbon utilization; cellular amide catabolic process